Organism: Homo sapiens
Source: CellChatDB, pathway

Members (5):
1. CDH1, CDH15, CDH2, CDH3, CDH4

Category: CDH